Increase, Inflammation leads to Increase, Regenerative cell proliferation (forestomach epithelial cells)
Key event relationship 781, AOP-Wiki
Upstream event: Increase, Inflammation
Downstream event: Increase, Regenerative cell proliferation (forestomach epithelial cells)

Part of:
- Epithelial cytotoxicity leading to forestomach tumors (in mouse and rat) (AOP 115)